Organism: Deinococcus radiodurans (strain ATCC 13939 / DSM 20539 / JCM 16871 / CCUG 27074 / LMG 4051 / NBRC 15346 / NCIMB 9279 / VKM B-1422 / R1)

Sub-pathway: D-glyceraldehyde 3-phosphate and acetaldehyde from 2-deoxy-alpha-D-ribose 1-phosphate
Step 1 of 2: Phosphopentomutase, gene deoB (DR_2135), UniProt Q9RSI9, EC 5.4.2.7
  2-deoxy-alpha-D-ribose 1-phosphate = 2-deoxy-D-ribose 5-phosphate [RHEA:27658]
  alpha-D-ribose 1-phosphate = D-ribose 5-phosphate [RHEA:18793]
  Cofactors: Mn(2+)
  Location: Cytoplasm
  Evidence for the pathway: by sequence model
Step 2 of 2: Deoxyribose-phosphate aldolase, gene deoC (DR_1205), UniProt Q9RV25, EC 4.1.2.4
  2-deoxy-D-ribose 5-phosphate = D-glyceraldehyde 3-phosphate + acetaldehyde [RHEA:12821]
  Location: Cytoplasm
  Function: Catalyzes a reversible aldol reaction between acetaldehyde and D-glyceraldehyde 3-phosphate to generate 2-deoxy-D-ribose 5-phosphate.
  Evidence for the pathway: by sequence model

Pathway: 2-deoxy-D-ribose 1-phosphate degradation (carbohydrate degradation) in Deinococcus radiodurans (strain ATCC 13939 / DSM 20539 / JCM 16871 / CCUG 27074 / LMG 4051 / NBRC 15346 / NCIMB 9279 / VKM B-1422 / R1).
